archaetidylserine and archaetidylethanolamine biosynthesis

Organisms with evidence: Methanothermobacter thermautotrophicus str. Delta H, Archaeoglobus fulgidus, Methanosarcina acetivorans, Thermoplasma acidophilum DSM 1728
Source: MetaCyc
The source copy stores no step order; order and directions below are inferred from shared metabolites.

Reaction steps:
1. glycerone phosphate + NAD(P)H + H+ => sn-glycerol 1-phosphate + NAD(P)+ (EC 1.1.1.261; 1.1.1.261-RXN)
   enzyme: glycerol-1-phosphate dehydrogenase [Methanothermobacter thermautotrophicus], encoded by egsA (MTH_610); activated by Zn2+ (allosteric), K+ (allosteric)
2. sn-glycerol 1-phosphate + geranylgeranyl diphosphate => 3-(O-geranylgeranyl)-sn-glycerol 1-phosphate + diphosphate (EC 2.5.1.41; 2.5.1.41-RXN)
   enzyme: phosphoglycerol geranylgeranyltransferase [Methanothermobacter thermautotrophicus], encoded by MTH_552; activated by Mn2+ (allosteric), Zn2+ (allosteric), Mg2+ (allosteric)
3. 3-(O-geranylgeranyl)-sn-glycerol 1-phosphate + geranylgeranyl diphosphate => 2,3-bis-O-(geranylgeranyl)-sn-glycerol 1-phosphate + diphosphate (EC 2.5.1.42; 2.5.1.42-RXN)
   enzyme: geranylgeranylglycerol-phosphate geranylgeranyltransferase [Methanothermobacter thermautotrophicus], encoded by MTH_1098; activated by Mg2+ (allosteric); located in plasma membrane
4. 2,3-bis-O-(geranylgeranyl)-sn-glycerol 1-phosphate + 16 reduced ferredoxin [iron-sulfur] cluster + 16 H+ => 2,3-bis-O-phytanyl-sn-glycerol 1-phosphate + 16 oxidized ferredoxin [iron-sulfur] cluster (EC 1.3.7.11; RXN-14399)
   enzyme: 2,3-di-O-geranylgeranyl-sn-glycerol 1-phosphate reductase [Archaeoglobus fulgidus], encoded by AF_0464; cofactors: FAD
   enzyme: 2,3-bis-O-(geranylgeranyl)-sn-glycerol 1-phosphate reductase [Methanosarcina acetivorans], encoded by MA_1484
5. 2,3-bis-O-(geranylgeranyl)-sn-glycerol 1-phosphate + 8 NAD(P)H + 8 H+ => 2,3-bis-O-phytanyl-sn-glycerol 1-phosphate + 8 NAD(P)+ (EC 1.3.1.101; RXN-14398)
   enzyme: 2,3-di-O-geranylgeranyl-sn-glycerol 1-phosphate reductase [NAD(P)H] [Thermoplasma acidophilum], encoded by Ta0516; cofactors: FAD; located in plasma membrane
   follows step 3
6. 2,3-bis-O-phytanyl-sn-glycerol 1-phosphate + CTP + H+ => saturated CDP-archaeol + diphosphate (EC 2.7.7.67; RXN-14400)
   no enzyme is linked to this step in the database
   follows step 4
7. saturated CDP-archaeol + L-serine => saturated archaetidylserine + CMP + H+ (EC 2.7.8.38; RXN-14405)
   enzyme: saturated archaetidylserine synthase [Methanothermobacter thermautotrophicus], encoded by MTH1027 (MTH_1027); activated by Mn2+ (allosteric)
8. saturated archaetidylserine + H+ => saturated archaetidylethanolamine + CO2 (RXN-14406)
   enzyme: saturated archaetidylserine decarboxylase [Methanothermobacter thermautotrophicus], encoded by MTH1026 (MTH_1026)
9. 2,3-bis-O-(geranylgeranyl)-sn-glycerol 1-phosphate + CTP + H+ => unsaturated CDP-archaeol + diphosphate (EC 2.7.7.67; RXN-9995)
   enzyme: unsaturated CDP-archaeol synthase [Methanothermobacter thermautotrophicus], encoded by carS (MTH_832); activated by Mg2+ (allosteric), K+ (allosteric); located in plasma membrane
   enzyme: CDP-archaeol synthase [Archaeoglobus fulgidus], encoded by carS (AF_1740); cofactors: Mg2+
   follows step 3
10. unsaturated CDP-archaeol + L-serine => unsaturated archaetidylserine + CMP + H+ (EC 2.7.8.38; RXN-9996)
   enzyme: unsaturated archaetidylserine synthase [Methanothermobacter thermautotrophicus], encoded by MTH1027 (MTH_1027); activated by Mn2+ (allosteric)
11. H+ + unsaturated archaetidylserine => unsaturated archaetidylethanolamine + CO2 (RXN-10935)
   enzyme: unsaturated archaetidylserine decarboxylase [Methanothermobacter thermautotrophicus], encoded by MTH1026 (MTH_1026)

Genes (9): egsA, MTH_552, MTH_1098, AF_0464, MA_1484, Ta0516, MTH1027, MTH1026, carS

Identifier: PWY-6141
Pathway class: Phospholipid Biosynthesis
Part of: Methanobacterium thermoautotrophicum biosynthetic metabolism
Sub-pathways: C20,20 CDP-archaeol biosynthesis
Expected taxonomic range: Archaea
